Equation: inosine + H2O = hypoxanthine + D-ribose
Left side:
- inosine: CHEBI:17596; formula C10H12N4O5, charge 0; SMILES OC[C@H]1O[C@@H](n2cnc3c(O)ncnc32)[C@H](O)[C@@H]1O
- H2O [water]: CHEBI:15377; formula H2O, charge 0; SMILES O
Right side:
- hypoxanthine: CHEBI:17368; formula C5H4N4O, charge 0; SMILES O=c1[nH]cnc2nc[nH]c12
- D-ribose [D-ribofuranose]: CHEBI:47013; formula C5H10O5, charge 0; SMILES OC[C@H]1OC(O)[C@H](O)[C@@H]1O
Reaction SMILES (left to right): OC[C@H]1O[C@@H](N2C=NC3=C(O)N=CN=C32)[C@H](O)[C@@H]1O.[H]O[H]>>O=C1NC=NC2=C1N/C=N\2.OC[C@H]1OC(O)[C@H](O)[C@@H]1O
Status: approved, chemically balanced.
Specific form of: a purine D-ribonucleoside + H2O = a purine nucleobase + D-ribose (RHEA:23344)

Enzymes curated in Swiss-Prot (6 proteins, 4 organisms):
- Arabidopsis thaliana (Mouse-ear cress): URH2 (Q8LAC4; experimental; PMID:21235647); NSH3 (Q8RY23; experimental; PMID:21235647); URH1 (Q9SJM7; experimental; PMID:19293370)
- Caenorhabditis elegans: Y43F8C.13 (Q9XWN7; experimental; PMID:12777783, PMID:28218438)
- Crithidia fasciculata: IUNH (Q27546; experimental; PMID:1939115)
- Leishmania major: NSNH (P83851; experimental; PMID:10409664)

Literature: PMID:10409664, PMID:1939115, PMID:14363106

Enzyme classification: EC 3.2.2.2, inosine nucleosidase
Gene Ontology function: GO:0047724 inosine nucleosidase activity
Cross-references: EcoCyc INOSINE-NUCLEOSIDASE-RXN; MetaCyc INOSINE-NUCLEOSIDASE-RXN; KEGG R01770
Rhea entry RHEA:16657.
